Regulon: T-box(Ala) regulon
Species: Anoxybacillus flavithermus WK1
Database: RegPrecise 3
Biological process: Amino acid metabolism
Effector: Ala-tRNA
Regulator family: RF00230
Regulog: T-box(Ala) - Bacillales
Regulator type: RNA regulatory element
Size: 1 genes in 1 operons
Method: comparative genomics reconstruction; positions are relative to the first gene's start codon

Regulated operons:
- alaS. Element: CAAAAACGATGACGG... at -263 (score 84.8). Genes: alaS (Aflv_0744): Alanyl-tRNA synthetase (EC 6.1.1.7).
